NXF5 (nuclear RNA export factor 5)
Signalling relations curated in SPIKE. Organism: Homo sapiens.

Interacts with: NXF1 (IP) [PMID 16713569]